Type: small molecule
Organism: Homo sapiens

Curated causal relations that act on it:
- SLC25A12 (Electrogenic aspartate/glutamate antiporter SLC25A12, mitochondrial) up-regulates the quantity of [this small molecule] by relocalization.
  Evidence (PMID 12084073; Homo sapiens): Aralar1 and citrin are members of the subfamily of calcium-binding mitochondrial carriers and correspond to two isoforms of the mitochondrial aspartate/glutamate carrier (AGC). These proteins are activated by Ca2+ acting on the external side of the inner mitochondrial membrane.
- SLC25A13 (Electrogenic aspartate/glutamate antiporter SLC25A13, mitochondrial) up-regulates the quantity of [this small molecule] by relocalization.
  Evidence (PMID 12084073; Homo sapiens): Aralar1 and citrin are members of the subfamily of calcium-binding mitochondrial carriers and correspond to two isoforms of the mitochondrial aspartate/glutamate carrier (AGC). These proteins are activated by Ca2+ acting on the external side of the inner mitochondrial membrane.
- Multiaminoacyl-tRNA synthetase (complex: EEF1E1, EPRS1, DARS1, IARS1, QARS1, RARS1, MARS1, AIMP1, AIMP2, KARS1, LARS1) down-regulates the quantity of [this small molecule] by chemical modification.
  Evidence (PMID 28271488; Homo sapiens): Aminoacyl-tRNA synthetases (AARSs) are essential enzymes that specifically aminoacylate one tRNA molecule by the cognate amino acid. In mammals, nine synthetases, those specific for amino acids Arg, Asp, Gln, Glu, Ile, Leu, Lys, Met and Pro, associate into a multi-aminoacyl-tRNA synthetase complex, an association which is believed to play a key role in the cellular organization of translation, but also in the regulation of the translational and nontranslational functions of these enzymes.

Regulated entity: aspartic acid
Identifier: CHEBI:22660